Pathway figure: Metabolic pathway associations of significantly different metabolites in COVID-19
Paper: Systemic Perturbations in Amine and Kynurenine Metabolism Associated with Acute SARS-CoV-2 Infection and Inflammatory Cytokine Responses. Nathan G. Lawler, et al. J Proteome Res. 2021 Mar 16 :acs.jproteome.1c00052. PMC7986977, F5
Text mining of the figure suggests these Homo sapiens genes: TPH1, DDC, MAOB, MAOA, TPH2, IDO1, IDO2, KMO, KYNU

Caption: Metabolic pathway associations of significantly different metabolites in COVID-19. (A) Alterations in amino acid metabolism associated with SARS-CoV-2 (+) infection. Blue boxes indicate a significant decrease in SARS-CoV-2 (+) patients; red boxes indicate a significant increase (p < 0.05) in SARS-CoV-2 (+) patients. (B) Schematic presentation of the kynurenine pathway of tryptophan metabolism. Blue boxes indicate a significant decrease in SARS-CoV-2 (+) patients; red boxes indicate a significant increase (p < 0.05) in SARS-CoV-2 (+) patients; bold boxes indicate metabolites previously associated with neurotoxicity; dashed boxes indicate metabolites with neuroprotective properties; faded boxes indicate metabolites not measured in this analysis. Abbreviations: IFN-γ, interferon-γ; IFN- α, interferon-α; TNF-α, tumor necrosis factor-α; AHR, aryl hydrocarbon receptor; TPH1; tryptophan hydroxylase 1; TPH2, tryptophan hydroxylase 2; DDC, 3,4-dihydroxyphenylalanine (DOPA) decarboxylase; MAOA, monoamine oxidase A; MAOB monoamine oxidase B; IDO1, indoleamine-2,3-dioxygenase 1; IDO2, indoleamine-2,3-dioxygenase 2; TDO2, tryptophan2,3-dioxygenase; KF, kynurenine formamidase; KAT, kynurenine aminotransferase; KMO, kynurenine 3-monooxygenase; KYNU, kynurenine hydroxylase; HAAO, 3-hydroxyanthranilic acid dioxygenase. Image created with BioRender.com.
